N-acetyl-D-mannosamine 6-phosphate (cpd40026) in ModelSEED biochemistry

formula C8H14NO9P, charge -2; SMILES CC(=O)N[C@H](C=O)[C@@H](O)[C@H](O)[C@H](O)COP(=O)([O-])[O-]; InChIKey QDSLHWJDSQGPEE-WCTZXXKLSA-L

Synonyms: 2-acetamido-2-deoxy-6-O-phosphonato-D-mannose; 2-acetamido-2-deoxy-D-mannose 6-phosphate

ChEBI 58557

Formed in:
- ATP + N-acetyl-D-mannosamine <=> ADP + H+ + N-acetyl-D-mannosamine 6-phosphate (rxn49670)
- N-Acetyl-D-glucosamine 6-phosphate <=> N-acetyl-D-mannosamine 6-phosphate (rxn49671)